NEDD9 (neural precursor cell expressed, developmentally down-regulated 9)
Signalling relations curated in SPIKE. Organism: Homo sapiens.

Upstream: LYN activates (+) NEDD9 by phosphorylation [Mani 1997, PMID 9020138]
Upstream: ABL1 activates (+) NEDD9 by phosphorylation [Colicelli 2010, PMID 20841568] [Law 1996, PMID 8668148]
Interacts with: ITCH (IP) [PMID 15051726]; CRKL [PMID 9020138]; DOCK3 (IP) [PMID 18984162]; RAPGEF1 [PMID 9497377]; SMAD1 (Y2H) [PMID 15231748]; CRK [PMID 9497377]; PTK2 [PMID 9233773]